Drug group: Naltrexone
KEGG drug group DG00997

Class
  Analgesic
  DG01586  Opioid receptor antagonist

Members
  D05113  Naltrexone (USAN/INN)  <US>
  D02095  Naltrexone hydrochloride (USP)  <US>

Comment
  ATC code: N07BB04
